Transcription factor: LYPLA1 (lysophospholipase 1)
Species: Homo sapiens
Database: OmniPath curated transcription factor targets

Targets, with the resources that list them (3):
- JUN (Jun proto-oncogene, AP-1 transcription factor subunit): KEGG
- NFKB1 (nuclear factor kappa B subunit 1): KEGG
- TP53 (tumor protein p53): KEGG
